EC 2.1.1.98: diphthine synthase (BRENDA)
Reaction: 3 S-adenosyl-L-methionine + 2-[(3S)-3-carboxy-3-aminopropyl]-L-histidine-[translation elongation factor 2] = 3 S-adenosyl-L-homocysteine + diphthine-[translation elongation factor 2]
Class: Transferases > Transferring one-carbon groups > Methyltransferases
Synonyms: diphthine methyltransferase, diphthine synthase, Dph5, methyltransferase, diphthine, S-adenosyl-L-methionine:elongation factor 2 methyltransferase
MetaCyc pathways: diphthamide biosynthesis I (archaea)

Protein in Pyrococcus horikoshii: dphB (O58456) [Kishishita 2008, Zhu 2010]
Natural substrates and products in Pyrococcus horikoshii: 3 S-adenosyl-L-methionine + 2-[(3S)-3-carboxy-3-aminopropyl]-L-histidine-[translation elongation factor 2] -> 3 S-adenosyl-L-homocysteine + diphthine-[translation elongation factor 2] (the enzyme acts on His600 of elongation factor 2. It is involved in diphthamide biosynthesis) [Zhu 2010]
Substrates and products in Pyrococcus horikoshii: 3 S-adenosyl-L-methionine + 2-[(3S)-3-carboxy-3-aminopropyl]-L-histidine-[translation elongation factor 2] -> 3 S-adenosyl-L-homocysteine + diphthine-[translation elongation factor 2] (the enzyme catalyzes the trimethylation in a highly processive manner. It acts on His600 of elongation factor 2. Mono- and dimethylated PhEF2 are detected, while the trimethylated product cannot be detected due to the facile elimination of the trimethylamino group) [Zhu 2010]; S-adenosyl-L-methionine + 2-[(3S)-3-carboxy-3-(dimethylamino)propyl]-L-histidine-[translation elongation factor 2] -> S-adenosyl-L-homocysteine + diphthine-[translation elongation factor 2] (the enzyme catalyzes the trimethylation in a highly processive manner. It acts on His600 of elongation factor 2. Mono- and dimethylated PhEF2 are detected, while the trimethylated product cannot be detected due to the facile elimination of the trimethylamino group) [Zhu 2010]; S-adenosyl-L-methionine + 2-[(3S)-3-carboxy-3-(methylamino)propyl]-L-histidine-[translation elongation factor 2] -> S-adenosyl-L-homocysteine + 2-[(3S)-3-carboxy-3-(dimethylamino)propyl]-L-histidine-[translation elongation factor 2] (the enzyme catalyzes the trimethylation in a highly processive manner. It acts on His600 of elongation factor 2. Mono- and dimethylated PhEF2 are detected, while the trimethylated product cannot be detected due to the facile elimination of the trimethylamino group) [Zhu 2010]; S-adenosyl-L-methionine + 2-[(3S)-3-carboxy-3-aminopropyl]-L-histidine-[translation elongation factor 2] -> S-adenosyl-L-homocysteine + 2-[(3S)-3-carboxy-3-(methylamino)propyl]-L-histidine-[translation elongation factor 2] (the enzyme catalyzes the trimethylation in a highly processive manner. It acts on His600 of elongation factor 2. Mono- and dimethylated PhEF2 are detected, while the trimethylated product cannot be detected due to the facile elimination of the trimethylamino group) [Zhu 2010]
Function in Pyrococcus horikoshii: physiological function (the enzyme is involved in diphthamide biosynthesis) [Zhu 2010]
Subunits in Pyrococcus horikoshii: dimer (2 * 29600, calculated from sequence, crystallographic data, only one of the two active sites binds the reaction product S-adenosyl-L-homocysteine, while the other active site contains no ligand) [Kishishita 2008]; x * 30000, SDS-PAGE [Zhu 2010]
Molecular weight in Pyrococcus horikoshii: 29600 Da (2 * 29600, calculated from sequence, crystallographic data, only one of the two active sites binds the reaction product S-adenosyl-L-homocysteine, while the other active site contains no ligand) [Kishishita 2008]; 30000 Da (x * 30000, SDS-PAGE) [Zhu 2010]
Crystal structure in Pyrococcus horikoshii: microbatch method, structure is resolved at 2.1 A resolution. The homodimeric crystal structures of the archaeal diphthine synthases from Pyrococcus horikoshii DSM 12428 and Aeropyrum pernix DSM 11879share the same overall fold as the cobalt-precorrin-4 methyltransferase CbiF [Kishishita 2008]
Cloning in Pyrococcus horikoshii: expression in Escherichia coli BL21 (DE3) [Zhu 2010]
Names used in Pyrococcus horikoshii: Dph5 [Kishishita 2008, Zhu 2010]

Protein in Saccharomyces cerevisiae: studied in [Uthman 2013, Lin 2014, Hoerberg 2018]
Natural substrates and products in Saccharomyces cerevisiae: S-adenosyl-L-methionine + 2-[(3S)-3-carboxy-3-(methylamino)propyl]-L-histidine-[translation elongation factor 2] -> S-adenosyl-L-homocysteine + 2-[(3S)-3-carboxy-3-(dimethylamino)propyl]-L-histidine-[translation elongation factor 2] [Uthman 2013, Lin 2014, Hoerberg 2018]; 3 S-adenosyl-L-methionine + 2-[(3S)-3-carboxy-3-aminopropyl]-L-histidine-[translation elongation factor 2] -> 3 S-adenosyl-L-homocysteine + diphthine-[translation elongation factor 2] (overall reaction) [Hoerberg 2018]; S-adenosyl-L-methionine + 2-[(3S)-3-carboxy-3-(dimethylamino)propyl]-L-histidine-[translation elongation factor 2] -> S-adenosyl-L-homocysteine + diphthine-[translation elongation factor 2] [Hoerberg 2018]; S-adenosyl-L-methionine + 2-[(3S)-3-carboxy-3-aminopropyl]-L-histidine-[translation elongation factor 2] -> S-adenosyl-L-homocysteine + 2-[(3S)-3-carboxy-3-(methylamino)propyl]-L-histidine-[translation elongation factor 2] [Hoerberg 2018]
Function in Saccharomyces cerevisiae: metabolism (the enzyme carries out the second step of diphthamide synthesis) [Uthman 2013]
Expression in Saccharomyces cerevisiae: up-regulated (dph7 mutants show drastically upregulated interaction between the enzyme and eukaryal translation elongation factor 2, indicating that their association is kept in check by Dph7) [Uthman 2013]
Names used in Saccharomyces cerevisiae: diphthine synthase [Uthman 2013]; Dph5 [Uthman 2013, Lin 2014, Hoerberg 2018]

Protein in Pyrococcus horikoshii DSM 12428: dphB (O58456) [Kishishita 2008, Zhu 2010]
Natural substrates and products in Pyrococcus horikoshii DSM 12428: 3 S-adenosyl-L-methionine + 2-[(3S)-3-carboxy-3-aminopropyl]-L-histidine-[translation elongation factor 2] -> 3 S-adenosyl-L-homocysteine + diphthine-[translation elongation factor 2] (the enzyme acts on His600 of elongation factor 2. It is involved in diphthamide biosynthesis) [Zhu 2010]
Substrates and products in Pyrococcus horikoshii DSM 12428: 3 S-adenosyl-L-methionine + 2-[(3S)-3-carboxy-3-aminopropyl]-L-histidine-[translation elongation factor 2] -> 3 S-adenosyl-L-homocysteine + diphthine-[translation elongation factor 2] (the enzyme catalyzes the trimethylation in a highly processive manner. It acts on His600 of elongation factor 2. Mono- and dimethylated PhEF2 are detected, while the trimethylated product cannot be detected due to the facile elimination of the trimethylamino group) [Zhu 2010]; S-adenosyl-L-methionine + 2-[(3S)-3-carboxy-3-(dimethylamino)propyl]-L-histidine-[translation elongation factor 2] -> S-adenosyl-L-homocysteine + diphthine-[translation elongation factor 2] (the enzyme catalyzes the trimethylation in a highly processive manner. It acts on His600 of elongation factor 2. Mono- and dimethylated PhEF2 are detected, while the trimethylated product cannot be detected due to the facile elimination of the trimethylamino group) [Zhu 2010]; S-adenosyl-L-methionine + 2-[(3S)-3-carboxy-3-(methylamino)propyl]-L-histidine-[translation elongation factor 2] -> S-adenosyl-L-homocysteine + 2-[(3S)-3-carboxy-3-(dimethylamino)propyl]-L-histidine-[translation elongation factor 2] (the enzyme catalyzes the trimethylation in a highly processive manner. It acts on His600 of elongation factor 2. Mono- and dimethylated PhEF2 are detected, while the trimethylated product cannot be detected due to the facile elimination of the trimethylamino group) [Zhu 2010]; S-adenosyl-L-methionine + 2-[(3S)-3-carboxy-3-aminopropyl]-L-histidine-[translation elongation factor 2] -> S-adenosyl-L-homocysteine + 2-[(3S)-3-carboxy-3-(methylamino)propyl]-L-histidine-[translation elongation factor 2] (the enzyme catalyzes the trimethylation in a highly processive manner. It acts on His600 of elongation factor 2. Mono- and dimethylated PhEF2 are detected, while the trimethylated product cannot be detected due to the facile elimination of the trimethylamino group) [Zhu 2010]

Protein in Aeropyrum pernix: dphB (Q9YDI2) [Kishishita 2008]
Subunits in Aeropyrum pernix: dimer (2 * 31500, calculated from sequence, crystallographic data, only one of the two active sites binds the reaction product S-adenosyl-L-homocysteine, while the other active site contains no ligand) [Kishishita 2008]
Molecular weight in Aeropyrum pernix: 31500 Da (2 * 31500, calculated from sequence, crystallographic data, only one of the two active sites binds the reaction product S-adenosyl-L-homocysteine, while the other active site contains no ligand) [Kishishita 2008]
Crystal structure in Aeropyrum pernix: hanging-drop vapour-diffusion method at 20°C, structure is resolved at 2.0 A resolution. The homodimeric crystal structures of the archaeal diphthine synthases from Pyrococcus horikoshii DSM 12428 and Aeropyrum pernix DSM 11879 share the same overall fold as the cobalt-precorrin-4 methyltransferase CbiF [Kishishita 2008]
Names used in Aeropyrum pernix: Dph5 [Kishishita 2008]

Protein in Saccharomyces cerevisiae BY4741: studied in [Uthman 2013]
Natural substrates and products in Saccharomyces cerevisiae BY4741: S-adenosyl-L-methionine + 2-[(3S)-3-carboxy-3-(methylamino)propyl]-L-histidine-[translation elongation factor 2] -> S-adenosyl-L-homocysteine + 2-[(3S)-3-carboxy-3-(dimethylamino)propyl]-L-histidine-[translation elongation factor 2] [Uthman 2013]

Protein in Aeropyrum pernix DSM 11879: dphB (Q9YDI2) [Kishishita 2008]

References:
[Kishishita 2008] Kishishita, S.; Shimizu, K.; Murayama, K.; Terada, T.; Shirouzu, M.; Yokoyama, S.; Kunishima, N. Structures of two archaeal diphthine synthases: insights into the post-translational modification of elongation factor 2 (2008), Acta Crystallogr. Sect. D, 64, 397-406.
[Zhu 2010] Zhu, X.; Kim, J.; Su, X.; Lin, H. Reconstitution of diphthine synthase activity in vitro (2010), Biochemistry, 49, 9649-9657.
[Uthman 2013] Uthman, S.; Baer, C.; Scheidt, V.; Liu, S.; ten Have, S.; Giorgini, F.; Stark, M.J.; Schaffrath, R. The amidation step of diphthamide biosynthesis in yeast requires DPH6, a gene identified through mining the DPH1-DPH5 interaction network (2013), PLoS Genet., 9, e1003334.
[Lin 2014] Lin, Z.; Su, X.; Chen, W.; Ci, B.; Zhang, S.; Lin, H. Dph7 catalyzes a previously unknown demethylation step in diphthamide biosynthesis (2014), J. Am. Chem. Soc., 136, 6179-6182.
[Hoerberg 2018] Hoerberg, J.; Saenz-Mendez, P.; Eriksson, L.A. QM/MM studies of Dph5 - a promiscuous methyltransferase in the eukaryotic biosynthetic pathway of diphthamide (2018), J. Chem. Inf. Model., 58, 1406-1414 .